# NtcA - Cyanobacteria

Organism: Cyanobacteria
Source: RegPrecise 3
Regulator type: Transcription factor
Regulation mode: activator
Genomes: Synechococcus elongatus PCC 7942 (19 genes); Synechocystis sp. PCC 6803 (23 genes); Synechococcus sp. PCC 7002 (23 genes); Cyanothece sp. PCC 8801 (32 genes); Cyanothece sp. ATCC 51142 (23 genes); Prochlorococcus marinus str. MIT 9313 (7 genes); Synechococcus sp. WH 8102 (10 genes); Nostoc sp. PCC 7120 (37 genes); Thermosynechococcus elongatus BP-1 (27 genes); Trichodesmium erythraeum IMS101 (20 genes); Gloeobacter violaceus PCC 7421 (6 genes); Synechococcus sp. JA-3-3Ab (16 genes); Cyanothece sp. PCC 7425 (24 genes); Microcystis aeruginosa NIES-843 (29 genes)
Most common sites: TGTATCCGTTGCTACC, TGTAACTTTAGATACA, TGTAGTCTTTGTTACA, TGTAGCTTAATATACA, TGTTGCAACAGCTACC, AGTATCAAAAATAACA

Regulated gene orthologs, most conserved first:
- amt1 (ammonium transporter): 12 of 14 genomes (Synpcc7942_0442, sll0108, SYNPCC7002_A2208, PCC8801_1229, cce_3261, PMT1853, SYNW0253, alr0992, amt1, Tery_4477, Cyan7425_0782, MAE_40010)
- glnA (glutamine synthetase, type I): 12 of 14 genomes (Synpcc7942_2156, slr1756, SYNPCC7002_A1630, PCC8801_0808, cce_4432, PMT0601, alr2328, Tery_3834, gvip146, CYA_1363, Cyan7425_1839, MAE_19270)
- nirA (Nitrite reductase, ferredoxin dependent): 11 of 14 genomes (Synpcc7942_1240, slr0898, SYNPCC7002_A1827, PCC8801_2468, cce_1223, tlr1349, Tery_1068, gvip212, CYA_0612, Cyan7425_4573, MAE_18410)
- ntcB (Nitrogen assimilation transcriptional activator, LysR family): 11 of 14 genomes (Synpcc7942_1242, SYNPCC7002_A1632, PCC8801_2329, cce_0198, all0602, null, Tery_4333, gvip213, CYA_0984, Cyan7425_1599, MAE_09380)
- urtA (Urea ABC transporter, substrate-binding protein): 10 of 14 genomes (slr0447, SYNPCC7002_A0398, PMT2229, SYNW2442, all1951, tlr1120, Tery_0130, CYA_1924, Cyan7425_2260, MAE_06220)
- SYNPCC7002_A0076 (hypothetical protein): 9 of 14 genomes (ssr1562, SYNPCC7002_A0076, PCC8801_3101, cce_0537, asr0064, tsr2448, Tery_2891, Cyan7425_0729, MAE_39690)
- SYNPCC7002_A1954 (putative two-component sensor histidine kinase): 9 of 14 genomes (slr1147, SYNPCC7002_A1954, PCC8801_3053, cce_3327, SYNW0246, alr3982, tlr0195, Tery_3912, MAE_14410)
- SYNPCC7002_A2395 (hypothetical protein): 9 of 14 genomes (SYNPCC7002_A2395, PCC8801_2066, cce_2729, alr4308, tlr1468, Tery_0672, CYA_0570, Cyan7425_0833, MAE_38700)
- nrrA (Transcriptional regulator, OmpR family): 8 of 14 genomes (sll1330, SYNPCC7002_A0496, PCC8801_3375, cce_1808, all4312, tlr1330, Tery_0675, Cyan7425_0851)
- urtB (Urea ABC transporter, permease protein 1): 8 of 14 genomes (SYNPCC7002_A0397, PMT2228, SYNW2441, all1950, tlr1121, CYA_1923, Cyan7425_2259, MAE_06210)
- urtC (Urea ABC transporter, permease protein 2): 8 of 14 genomes (SYNPCC7002_A0396, PMT2227, SYNW2440, all1949, tlr1122, CYA_1922, Cyan7425_2258, MAE_06200)
- urtD (Urea ABC transporter, ATP-binding protein 1): 8 of 14 genomes (SYNPCC7002_A0395, PMT2226, SYNW2439, all1948, tlr1123, CYA_1921, Cyan7425_2257, MAE_06190)
- nrtA (Nitrate/nitrite ABC transporter, substrate-binding protein): 7 of 14 genomes (Synpcc7942_1239, sll1450, PCC8801_4396, tlr1350, CYA_0613, Cyan7425_4572, MAE_14800)
- nrtB (Nitrate/nitrite ABC transporter, permease protein): 7 of 14 genomes (Synpcc7942_1238, sll1451, PCC8801_4395, tlr1351, CYA_0614, Cyan7425_4571, MAE_14790)
- nrtC (Nitrate/nitrite ABC transporter, ATP-binding protein 1): 7 of 14 genomes (Synpcc7942_1237, sll1452, PCC8801_4394, tlr1352, CYA_0615, Cyan7425_4570, MAE_14780)
- nrtD (Nitrate/nitrite ABC transporter, ATP-binding protein 2): 7 of 14 genomes (Synpcc7942_1236, sll1453, PCC8801_4393, tlr1354, CYA_0616, Cyan7425_4569, MAE_14770)
- urtE (Urea ABC transporter, ATP-binding protein 2): 7 of 14 genomes (PMT2225, SYNW2438, all1947, tlr1124, CYA_1920, Cyan7425_2256, MAE_06180)
- narB (Nitrate reductase): 6 of 14 genomes (Synpcc7942_1235, sll1454, PCC8801_2463, tlr1355, Tery_1070, MAE_53960)
- ntcA (Global nitrogen transcription regulator, Crp family): 6 of 14 genomes (Synpcc7942_0127, SYNPCC7002_A1675, alr4392, gvip454, CYA_1799, Cyan7425_0755)
- SYNPCC7002_A2101 (Conserved hypothetical protein): 6 of 14 genomes (Synpcc7942_1845, SYNPCC7002_A2101, PCC8801_3848, cce_3797, Cyan7425_0732, MAE_14840)
- gifA (glutamine synthetase inactivating factor IF): 6 of 14 genomes (ssl1911, SYNPCC7002_A0582, PCC8801_2371, cce_0259, asl2329, MAE_49490)
- nifJ (Pyruvate-flavodoxin oxidoreductase (EC 1.2.7.-)): 6 of 14 genomes (sll0741, SYNPCC7002_A1443, PCC8801_3918, cce_0953, alr1911, Cyan7425_4369)
- fur (Ferric uptake regulator, Fur family): 6 of 14 genomes (PCC8801_0870, all1691, Tery_1958, glr3304, CYA_0030, MAE_37080)
- cce_3797 (conserved hypothetical protein): 5 of 14 genomes (Synpcc7942_1845, PCC8801_3848, cce_3797, Cyan7425_0732, MAE_14840)
- glnB (nitrogen regulatory protein P-II): 5 of 14 genomes (Synpcc7942_0321, ssl0707, all2319, tll0591, CYA_1508)
- apcF (phycobilisome core component): 5 of 14 genomes (Synpcc7942_2158, PCC8801_0807, cce_1944, all2327, Cyan7425_1838)
- rpoD (RNA polymerase sigma 70 factor): 5 of 14 genomes (slr0653, PCC8801_0154, cce_0875, Tery_5068, MAE_54470)
- gifB (Glutamine synthetase inactivating factor IF17): 5 of 14 genomes (sll1515, cce_2638, null, Tery_3029, Cyan7425_1393)
- ndh (NADH dehydrogenase, type II): 4 of 14 genomes (slr0851, PCC8801_3485, cce_0624, all1127)
- ndhD (NAD(P)H-quinone oxidoreductase (EC 1.6.5.-)): 4 of 14 genomes (sll1733, PCC8801_4249, alr4157, null)
- ndhF (NAD(P)H dehydrogenase subunit (EC 1.6.99.5)): 4 of 14 genomes (sll1732, PCC8801_4247, alr4156, null)
- cynA (cyanate ABC transporter, substrate binding protein): 3 of 14 genomes (Synpcc7942_2107, SYNPCC7002_A0860, SYNW2487)
- cynB (cyanate ABC transporter, permease protein): 3 of 14 genomes (Synpcc7942_2106, SYNPCC7002_A0861, SYNW2486)
- cynD (cyanate ABC transporter, ATP-binding protein): 3 of 14 genomes (Synpcc7942_2105, SYNPCC7002_A0862, SYNW2485)
- rbcL (RuBisCO large subunit (EC 4.1.1.39)): 3 of 14 genomes (slr0009, alr1524, Tery_4410)
- cupA (Carbon dioxide hydration protein): 3 of 14 genomes (sll1734, PCC8801_4250, tlr0906)
- SYNPCC7002_A0264 (Conserved hypothetical protein): 3 of 14 genomes (SYNPCC7002_A0264, all1327, MAE_18580)
- hupS (NiFe uptake hydrogenase, small subunit): 3 of 14 genomes (PCC8801_3212, cce_1063, Tery_3369)
- hupL (NiFe uptake hydrogenase, large subunit): 3 of 14 genomes (PCC8801_3213, cce_1064, Tery_3368)
- nrtP (Nitrate/nitrite transporter): 3 of 14 genomes (PCC8801_2467, cce_1222, Tery_1069)
- coxB (Cytochrome c oxidase subunit 2 (EC 1.9.3.1)): 3 of 14 genomes (PCC8801_0567, alr2514, MAE_22930)
- coxA (Cytochrome c oxidase subunit 1 (EC 1.9.3.1)): 3 of 14 genomes (PCC8801_0568, alr2515, MAE_22940)
- coxC (Cytochrome c oxidase subunit 3 (EC 1.9.3.1)): 3 of 14 genomes (PCC8801_0569, alr2516, MAE_22950)
- isiA (Iron-stress chlorophyll-binding protein): 3 of 14 genomes (all4001, null, Tery_1667)
- cynS (cyanate hydratase): 2 of 14 genomes (Synpcc7942_2104, SYNPCC7002_A0643)
- hanA (DNA binding protein HU): 2 of 14 genomes (sll1712, asr3935)
- SYNPCC7002_A0077 (hypothetical protein): 2 of 14 genomes (SYNPCC7002_A0077, cce_4355)
- psbA3 (Photosystem II D1 protein): 2 of 14 genomes (PCC8801_3216, cce_0267)
- trxQ (Thioredoxin): 2 of 14 genomes (cce_2390, tlr2286)
- psbZ (Photosystem II reaction center protein Z): 2 of 14 genomes (cce_3633, all1258)
- gor (glutathione reductase): 2 of 14 genomes (all4968, Tery_4747)
- gltS (Glutamate synthase (NADPH dependent) large chain (EC 1.4.1.13)): 2 of 14 genomes (alr4344, Tery_0466)
- trxA (Thioredoxin-1): 2 of 14 genomes (alr0052, gll0880)
- icd (Isocitrate dehydrogenase (NADP+)): 2 of 14 genomes (alr1827, MAE_62530)
- glnN (glutamine synthetase type III): 2 of 14 genomes (Cyan7425_4041, MAE_09050)
- nirB (Nitrite reductase related protein): 1 of 14 genomes (Synpcc7942_1241)
- ecaB (Carbonic anhydrase (EC 4.2.1.1)): 1 of 14 genomes (PCC8801_4248)
- rbcX (Predicted RuBisCo chaperone): 1 of 14 genomes (alr1525)
- rbcS (RuBisCO small subunit (EC 4.1.1.39)): 1 of 14 genomes (alr1526)
- alr1690 (Peptidoglycan binding domain-containing protein): 1 of 14 genomes (alr1690)
- tlr0194 (hypothetical protein): 1 of 14 genomes (tlr0194)
- tlr1353 (putative transposase): 1 of 14 genomes (tlr1353)
- Cyan7425_4042 (hypothetical protein): 1 of 14 genomes (Cyan7425_4042)
- MAE_14810 (Hypothetical protein): 1 of 14 genomes (MAE_14810)

Biological process: Nitrogen assimilation
Effector: 2-oxoglutarate
Regulator family: CRP
